A drug

[Properties]
- Component: Japanese angelica root, Cnidium rhizome, Peony root, Rehmannia root, (Atractylodes lancea rhizome | Atractylodes rhizome), Ophiopogon tuber, Ginseng, Achyranthes root, Phellodendron bark, Schisandra fruit, Coptis rhizome, Anemarrhena rhizome, Eucommia bark

[Efficacy]
- Analeptic, Analgesic, Anti-inflammatory

The drug described above: Kamishimotsuto
KEGG drug D10037

[Classification]
- Risk category of Japanese OTC drugs > Second-class OTC drugs > TCM formulas > Kamishimotsuto
- Traditional Chinese Medicine in Japan > Formulas > Formulas for replenishing Ying > Formulas for replenishing Ying
- Traditional Chinese Medicine in Japan > Formulas > Formulas for blood > Formulas for replenishing blood
- Traditional Chinese Medicine in Japan > Formulas > Formulas for dampness > Antirheumatic formulas

[Cross-references]
- PubChem: 135626757
